Ligand: Mmp2
Organism: Mus musculus
Protein name: 72 kDa type IV collagenase

Receptors in cell-cell communication lists:
- Sdc2 (Syndecan-2): listed by Baccin 2020, Cain 2020, CellTalkDB, OmniPath ligrecextra, Skelly 2018; ecm ligand; curators' verdict: correct; PMID 17623663
- Fgfr1 (Fibroblast growth factor receptor 1): listed by ConnectomeDB2025, LIANA mouse consensus; inferred from the human pair; PMID 8692946
- Pecam1 (Platelet endothelial cell adhesion molecule): listed by ConnectomeDB2025, LIANA mouse consensus; inferred from the human pair; PMID 30793207
- Ccr2 (C-C chemokine receptor type 2): listed by LIANA mouse consensus
- Itgav (Integrin alpha-V): listed by CellTalkDB; PMID 11134507, 11456699
- Itgav+Itgb3: listed by Baccin 2020; ecm ligand; curators' verdict: correct; PMID 16988024
- Itgb1 (Integrin beta-1): listed by CellTalkDB; PMID 24611815, 22349830
- Itgb3 (Integrin beta-3): listed by CellTalkDB; PMID 11134507
- Mmp14+Itgav+Itgb3: listed by CellChatDB v2; MMP signalling; cell-cell contact; PMID 29986882